Curated chemical-gene interactions, Comparative Toxicogenomics Database
Organism: Cricetulus griseus

Effects on cell and tissue processes:
- the compound results in decreased cell population proliferation, in CHO Cells (PMID 7656239)

Compound: N(1),N(11)-diethylnorspermine (MeSH C059685)
